Chang2011_MetabolicNetworkReconstruction_ChlamydomonasReinhardtii (BioModels MODEL1106200000): Biosynthesis of unsaturated fatty acids
Organism: Chlamydomonas reinhardtii
12 reactions and 12 genes.

reaction | equation | compartment | EC | gene rule | PMID
3-oxoacyl-CoA synthase (18:0) | Malonyl-CoA + Palmitoyl-CoA (n-C16:0CoA) => 3-Oxooctadecanoyl-CoA + CO2 + Coenzyme A | cytosol | 2.3.1.199 | CRv4_Au5.s16.g6129.t1 or CRv4_Au5.s17.g7486.t2 | -
3-oxoacyl-CoA reductase (18:0) | 3-Oxooctadecanoyl-CoA + H+ + Nicotinamide adenine dinucleotide phosphate - reduced => 3-Hydroxyoctadecanoyl-CoA + Nicotinamide adenine dinucleotide phosphate | cytosol | 1.1.1.330 | CRv4_Au5.s3.g10590.t1 | -
3-hydroxyacyl-CoA dehydratase (18:1(2E)) | 3-Hydroxyoctadecanoyl-CoA => H2O + (2E)-Octadecenoyl-CoA | cytosol | 4.2.1.134, 4.2.1.17 | CRv4_Au5.s3.g11300.t1 | -
trans-2-enoyl-CoA reductase (18:0) (NADPH) | H+ + Nicotinamide adenine dinucleotide phosphate - reduced + (2E)-Octadecenoyl-CoA => Nicotinamide adenine dinucleotide phosphate + Stearoyl-CoA (n-C18:0CoA) | cytosol | 1.3.1, 1.3.1.38, 1.3.1.93 | CRv4_Au5.s14.g5362.t1 | -
stearoyl-CoA delta9-desaturase | 2 Ferrocytochrome b5 + 2 H+ + O2 + Stearoyl-CoA (n-C18:0CoA) => 2 Ferricytochrome b5 + 2 H2O + (9Z)-octadecenoyl-coa | cytosol | 1.14.19.1 | CRv4_Au5.s13.g4561.t1 or CRv4_Au5.s13.g4791.t1 or CRv4_Au5.s16.g6245.t1 or CRv4_Au5.s16.g6246.t1 or CRv4_Au5.s16.g6247.t1 | -
fatty-acyl-CoA hydrolase (18:1(9Z)) | H2O + (9Z)-octadecenoyl-coa => Coenzyme A + H+ + octadecenoate (18:1(9Z)) | cytosol | - | CRv4_Au5.s1.g1713.t1 | -
stearoyl-CoA hydrolase | H2O + Stearoyl-CoA (n-C18:0CoA) => Coenzyme A + H+ + octadecanoate (n-C18:0) | cytosol | 3.1.2.2 | CRv4_Au5.s1.g1713.t1 | -
palmitoyl-CoA hydrolase (16:0) | H2O + Palmitoyl-CoA (n-C16:0CoA) => Coenzyme A + H+ + Hexadecanoate (n-C16:0) | cytosol | 3.1.2.2, 3.1.2.22 | CRv4_Au5.s1.g1713.t1 | -
linoleoyl-CoA hydrolase (18:2(9Z,12Z)) | H2O + linoleic coenzyme A => Coenzyme A + H+ + linoleic acid (all cis C18:2) n-6 | cytosol | 3.1.2, 3.1.2.2 | CRv4_Au5.s1.g1713.t1 | -
alpha-Linolenoyl-CoA hydrolase (18:3(9Z,12Z,15Z)) | H2O + alpha-Linolenoyl-CoA => Coenzyme A + H+ + alpha-Linolenic acid, C18:3, n-3 | cytosol | 3.1.2.2 | CRv4_Au5.s1.g1713.t1 | -
Linoleoyl-CoA, hydrogen-donor:oxygen oxidoreductase | H+ + linoleic coenzyme A + Nicotinamide adenine dinucleotide - reduced + O2 => 2 H2O + gamma-linolenoyl-CoA + Nicotinamide adenine dinucleotide | cytosol | - | CRv4_Au5.s1.g1719.t1 | -
gamma-Linolenoyl-CoA hydrolase (18:3(6Z,9Z,12Z)) | H2O + gamma-linolenoyl-CoA => Coenzyme A + H+ + gamma-linolenic acid | cytosol | 3.1.2.2 | CRv4_Au5.s1.g1713.t1 | -